purine metabolism in Escherichia coli SE11
Subsystem of iECSE_1348, a genome-scale metabolic model of Escherichia coli SE11. It holds 1 reaction and 1 gene.

1. Deoxyadenylate kinase, EC 2.7.4.11, 2.7.4.13, 2.7.4.3
   ATP + DAMP <-> ADP + DADP  (cytosol)
   Genes: ECSE_0499